Curated chemical-gene interactions, Comparative Toxicogenomics Database
Organism: Rattus norvegicus

Interactions in context:
- ABCC2 protein affects the reaction [the compound binds to and results in increased secretion of [Mercuric Chloride binds to Cysteine]] (PMID 18511429)
- ABCC2 protein binds to and results in increased secretion of [the compound binds to [Mercuric Chloride binds to Cysteine]] (PMID 18511429)
- ABCC2 protein results in increased transport of the compound metabolite (PMID 17940195)
- the compound inhibits the reaction [Paraquat results in decreased expression of ACE mRNA] (PMID 20465954)
- the compound inhibits the reaction [Paraquat results in decreased expression of ACE2 mRNA] (PMID 20465954)
- the compound promotes the reaction [Paraquat results in increased activity of CAT protein] (PMID 20095329)
- the compound promotes the reaction [Paraquat results in increased expression of NFE2L2 mRNA] (PMID 20095329)
- the compound inhibits the reaction [Paraquat results in increased expression of PROCR mRNA] (PMID 20095324)
- the compound inhibits the reaction [Paraquat results in increased expression of THBD mRNA] (PMID 20095324)
- the compound inhibits the reaction [Mercuric Chloride results in decreased activity of TXNRD1 protein] (PMID 20810785)

Compound: Unithiol (MeSH D014494)
